Reaction: S-Adenosyl-L-methionine + Isovanillic acid <-> Unknown + S-Adenosyl-L-homocysteine (SABIO-RK)

Papaver somniferum: Methyltransferases (EC 2.1.1), 7OMT (Q6WUC2). Source: (R,S)-Reticuline 7-O-methyltransferase and (R,S)-norcoclaurine 6-O-methyltransferase of Papaver somniferum - cDNA cloning and characterization of methyl transfer enzymes of alkaloid biosynthesis in opium poppy (PMID 14675446).
  - Isovanillic acid + S-Adenosyl-L-methionine => Unknown + S-Adenosyl-L-homocysteine; recombinant; pH 8, 35 °C; Km(S-Adenosyl-L-methionine) 0.00015 M, concentration(Isovanillic acid) 0 to 0.0004 M, kcat 0.02 s^-1, concentration(S-Adenosyl-L-methionine) 0 to 0.0004 M, Km(Isovanillic acid) 1.4e-05 M, kcat/Km(Isovanillic acid) 1200 M^-1 s^-1, Vmax 1e-12 mol/s